DNF2 (SGD:S000002500)
GO-CAM causal activity model. Organism: Saccharomyces cerevisiae S288C.

Annotated activities:
- DNF2 has aminophospholipid flippase activity [genetic interaction: PMID 17015438]
- DNF2 acts in endocytosis [genetic interaction: PMID 12631737]
- DNF2 acts in phospholipid translocation [genetic interaction: PMID 17015438]
- DNF2 acts in establishment or maintenance of cell polarity [genetic interaction: PMID 15461661]
- DNF2 has phosphatidylserine flippase activity [mutant phenotype: PMID 12631737]
Other statements:
- DNF2 (located in cell periphery) [high throughput direct assay: PMID 26928762]
- DNF2 (located in cellular bud neck) [high throughput direct assay: PMID 26928762]
- DNF2 (located in endoplasmic reticulum) [high throughput direct assay: PMID 26928762]
- DNF2 (located in mating projection tip membrane) [direct assay: PMID 25378585]
- DNF2 (located in plasma membrane) [direct assay: PMID 12221123]